Left side:
- L-histidine [L-histidine zwitterion] (inside): CHEBI:57595; formula C6H9N3O2, charge 0; SMILES [NH3+][C@@H](Cc1c[nH]cn1)C(=O)[O-]
- L-ornithine [L-ornithinium(1+)] (outside): CHEBI:46911; formula C5H13N2O2, charge 1; SMILES [NH3+]CCC[C@H]([NH3+])C(=O)[O-]
- H(+) [hydron] (inside): CHEBI:15378; formula H, charge 1; SMILES [H+]
Right side:
- L-histidine [L-histidine zwitterion] (outside): CHEBI:57595; formula C6H9N3O2, charge 0; SMILES [NH3+][C@@H](Cc1c[nH]cn1)C(=O)[O-]
- L-ornithine [L-ornithinium(1+)] (inside): CHEBI:46911; formula C5H13N2O2, charge 1; SMILES [NH3+]CCC[C@H]([NH3+])C(=O)[O-]
- H(+) [hydron] (outside): CHEBI:15378; formula H, charge 1; SMILES [H+]
Reaction SMILES (left to right): [NH3+][C@@H](CC1=CNC=N1)C(=O)[O-].[NH3+]CCC[C@H]([NH3+])C(=O)[O-].[H+]>>[NH3+][C@@H](CC1=CNC=N1)C(=O)[O-].[NH3+]CCC[C@H]([NH3+])C(=O)[O-].[H+]
Status: approved, transport across a membrane, chemically balanced.

Enzymes curated in Swiss-Prot (1 proteins, 1 organisms):
- Homo sapiens (Human): SLC25A2, Mitochondrial ornithine transporter 2 (Q9BXI2; experimental; PMID:12807890)

Literature: PMID:12807890

These participants make up RHEA:70815: L-histidine(in) + L-ornithine(out) + H(+)(in) = L-histidine(out) + L-ornithine(in) + H(+)(out)
